Organism: Parabacteroides distasonis ATCC 8503
EC: 4.2.1.20
Specific function: The alpha subunit is responsible for the aldol cleavage of indoleglycerol phosphate to indole and glyceraldehyde 3-phosphate.
Domains: Trp_syntA (PF00290)

Pathways:
Biosynthesis of amino acids (map01230); Biosynthesis of secondary metabolites (map01110); Glycine, serine and threonine metabolism (map00260); L-tryptophan biosynthesis; Phenylalanine, tyrosine and tryptophan biosynthesis (map00400)

Gene Ontology:
Molecular function: tryptophan synthase activity

References:
PMID 17579514

Protein: Tryptophan synthase alpha chain (gene TRPA, UniProt A6L9J8, HMDBP13296)